Phospholipase C gamma signaling ( B cell receptor signaling )

Organism: Homo sapiens
Source: INOH (Pathway Commons 12) MI0021457

PMID: 12461567

Steps in order:

Step 1: Hydrolysis
PIP2 [plasma membrane (intrinsic to internal side of plasmamembrane)] -> DAG [plasma membrane (intrinsic to internal side of plasmamembrane)] + IP3 [extrinsic component of cytoplasmic side of plasma membrane]
Enzyme or catalyst: PLC gamma 2_Yp {phosphorylated} [extrinsic component of cytoplasmic side of plasma membrane]
Where:
  PIP2 = 1-phosphatidyl-1D-myo-inositol 4,5-bisphosphate
  DAG = diglyceride
  IP3 = 1D-myo-inositol 1,4,5-trisphosphate
  PLC gamma 2_Yp: any of PLCG2
PMID: 15343367, 15219998
Leads to: step 2

Step 2: Binding
IP3 [extrinsic component of cytoplasmic side of plasma membrane] + IP3 receptor [integral component of endoplasmic reticulum membrane] -> IP3:IP3 receptor {form 1} [endoplasmic reticulum]
Where:
  IP3 receptor (as a complex) = complex of 4 IP3 receptor
  IP3 receptor: any of ITPR1, ITPR3
  IP3:IP3 receptor {form 1} = complex of IP3, IP3 receptor
PMID: 11752597, 15343367, 12461567, 11672421, 15023366
Leads to: step 3

Step 3: Translocation
calcium ion [endoplasmic reticulum ( extrinsic to internal side of membrane )] -> calcium ion [cytosol]
Regulated by: IP3 receptor [integral component of endoplasmic reticulum membrane]
Where:
  calcium ion = calcium(II)
PMID: 11752597, 15343367, 12461567, 11672421

Members (3): ITPR1, ITPR3, PLCG2